# Ragulator complex
Organism: Homo sapiens
Source: HGNC, mainclass

Members (5):
LAMTOR1, LAMTOR2, LAMTOR3, LAMTOR4, LAMTOR5